Acetaminophen (part 4 of 6)
Rattus norvegicus, Comparative Toxicogenomics Database, MeSH D000082

- pyrazolanthrone inhibits the reaction [Acetaminophen results in increased expression of GPT protein] (PMID 20166895)
- Quercetin inhibits the reaction [Acetaminophen affects the activity of GPT protein] (PMID 20804811)
- Silymarin affects the reaction [Acetaminophen results in increased activity of GPT protein] (PMID 32909844)
- Silymarin inhibits the reaction [Acetaminophen results in increased activity of GPT protein] (PMID 31625388)
- Silymarin inhibits the reaction [Acetaminophen results in increased expression of GPT protein] (PMID 30794797)
- Taurine inhibits the reaction [Acetaminophen results in increased expression of GPT protein] (PMID 20166895)
- Acetaminophen results in decreased expression of and results in decreased activity of GPX1 protein (PMID 24910983)
- isocytisoside inhibits the reaction [Acetaminophen results in decreased activity of GPX1 protein] (PMID 15707775)
- N-(2-(4-bromocinnamylamino)ethyl)-5-isoquinolinesulfonamide promotes the reaction [Acetaminophen results in decreased expression of and results in decreased activity of GPX1 protein] (PMID 24910983)
- [bisphenol A co-treated with enzacamene co-treated with octylmethoxycinnamate co-treated with butylparaben co-treated with Androgen Antagonists co-treated with Acetaminophen] results in decreased expression of GRIA2 mRNA (PMID 25607892)
- [bisphenol A co-treated with enzacamene co-treated with octylmethoxycinnamate co-treated with butylparaben co-treated with Androgen Antagonists co-treated with Acetaminophen] results in decreased expression of GRIA4 mRNA (PMID 25607892)
- [Plasticizers co-treated with Fungicides, Industrial co-treated with Linuron co-treated with enzacamene co-treated with octylmethoxycinnamate co-treated with Dichlorodiphenyl Dichloroethylene co-treated with butylparaben co-treated with Acetaminophen] results in decreased expression of GRID2 mRNA (PMID 34383603)
- [bisphenol A co-treated with enzacamene co-treated with octylmethoxycinnamate co-treated with butylparaben co-treated with Androgen Antagonists co-treated with Acetaminophen] results in decreased expression of GRIK2 mRNA (PMID 25607892)
- [bisphenol A co-treated with enzacamene co-treated with octylmethoxycinnamate co-treated with butylparaben co-treated with Androgen Antagonists co-treated with Acetaminophen] results in increased expression of GRIN1 mRNA (PMID 25607892)
- [bisphenol A co-treated with enzacamene co-treated with octylmethoxycinnamate co-treated with butylparaben co-treated with Androgen Antagonists co-treated with Acetaminophen] results in decreased expression of GRIN2D mRNA (PMID 25607892)
- [Plasticizers co-treated with Fungicides, Industrial co-treated with Linuron co-treated with enzacamene co-treated with octylmethoxycinnamate co-treated with Dichlorodiphenyl Dichloroethylene co-treated with butylparaben co-treated with Acetaminophen] results in decreased expression of GRIN2D mRNA (PMID 34383603)
- [bisphenol A co-treated with enzacamene co-treated with octylmethoxycinnamate co-treated with butylparaben co-treated with Androgen Antagonists co-treated with Acetaminophen] results in decreased expression of GRIP1 mRNA (PMID 25607892)
- morin inhibits the reaction [Acetaminophen results in decreased phosphorylation of GSK3B protein] (PMID 26767949)
- Acetaminophen promotes the reaction [Arsenic results in decreased activity of GSR protein] (PMID 21219961, 22120977)
- Hesperidin inhibits the reaction [Acetaminophen results in decreased activity of GSR protein] (PMID 22093918)
- isocytisoside inhibits the reaction [Acetaminophen results in decreased activity of GSR protein] (PMID 15707775)
- sodium arsenite inhibits the reaction [Acetaminophen results in decreased activity of GSR protein] (PMID 19932728)
- [Acetaminophen co-treated with Uranium analog] results in decreased expression of GSTA2 mRNA (PMID 17126469)
- Uranium analog promotes the reaction [Acetaminophen results in increased expression of GSTA2 mRNA] (PMID 17126469)
- Acetylcysteine inhibits the reaction [Acetaminophen results in increased expression of HAVCR1 protein] (PMID 35020164)
- [boric acid results in increased abundance of Boron] inhibits the reaction [Acetaminophen results in increased expression of HAVCR1 protein] (PMID 35020164)
- Hesperidin inhibits the reaction [Acetaminophen results in increased expression of HAVCR1 mRNA] (PMID 22093918)
- Hesperidin inhibits the reaction [Acetaminophen results in increased expression of HAVCR1 protein] (PMID 22093918)
- [bisphenol A co-treated with enzacamene co-treated with octylmethoxycinnamate co-treated with butylparaben co-treated with Androgen Antagonists co-treated with Acetaminophen] results in increased expression of HES6 mRNA (PMID 25607892)
- Curcumin inhibits the reaction [Acetaminophen results in decreased expression of HMOX1 protein] (PMID 33350580)
- Hemin promotes the reaction [Acetaminophen results in increased expression of HMOX1 protein] (PMID 12051994)
- HMOX1 protein results in decreased susceptibility to Acetaminophen (PMID 12051994)
- morin inhibits the reaction [Acetaminophen results in decreased expression of HMOX1 protein] (PMID 26767949)
- nobiletin inhibits the reaction [Acetaminophen results in decreased expression of HMOX1 protein] (PMID 31777137)
- SOD2 protein affects the reaction [Acetaminophen affects the expression of HMOX1 protein] (PMID 19647030)
- [bisphenol A co-treated with enzacamene co-treated with octylmethoxycinnamate co-treated with butylparaben co-treated with Androgen Antagonists co-treated with Acetaminophen] results in increased expression of HSD17B10 mRNA (PMID 25607892)
- [bisphenol A co-treated with enzacamene co-treated with octylmethoxycinnamate co-treated with butylparaben co-treated with Androgen Antagonists co-treated with Acetaminophen] results in decreased expression of HSD17B8 mRNA (PMID 25607892)
- sodium arsenite inhibits the reaction [Acetaminophen results in decreased expression of HTR2A mRNA] (PMID 25128769)
- Hyaluronic Acid inhibits the reaction [Acetaminophen results in increased expression of IFNG protein] (PMID 18237725)
- [bisphenol A co-treated with enzacamene co-treated with octylmethoxycinnamate co-treated with butylparaben co-treated with Androgen Antagonists co-treated with Acetaminophen] results in increased expression of IGF1R mRNA (PMID 25607892)
- IGF1RA protein affects the susceptibility to Acetaminophen (PMID 17088403)
- N-(2-(4-(2-methoxyphenyl)-1-piperazinyl)ethyl)-N-(2-pyridinyl)cyclohexanecarboxamide inhibits the reaction [Acetaminophen results in increased expression of IGF1RA mRNA] (PMID 17088403)
- Acetylcysteine inhibits the reaction [Acetaminophen results in increased expression of IL18 protein] (PMID 35020164)
- [boric acid results in increased abundance of Boron] inhibits the reaction [Acetaminophen results in increased expression of IL18 protein] (PMID 35020164)
- Acetaminophen inhibits the reaction [Vitamin K 3 results in increased expression of IL1A mRNA] (PMID 19265712)
- Acetaminophen inhibits the reaction [Vitamin K 3 results in increased secretion of IL1A protein] (PMID 19265712)
- Acetaminophen inhibits the reaction [Vitamin K 3 results in increased expression of IL1B mRNA] (PMID 19265712)
- Acetaminophen inhibits the reaction [Vitamin K 3 results in increased secretion of IL1B protein] (PMID 19265712)
- chrysin inhibits the reaction [Acetaminophen results in increased expression of IL1B protein] (PMID 28682524)
- Curcumin inhibits the reaction [Acetaminophen results in increased expression of IL1B mRNA] (PMID 33350580)
- nobiletin inhibits the reaction [Acetaminophen results in increased expression of IL1B protein] (PMID 31777137)
- sodium arsenite inhibits the reaction [Acetaminophen affects the expression of IL1B protein] (PMID 24448467)
- [bisphenol A co-treated with enzacamene co-treated with octylmethoxycinnamate co-treated with butylparaben co-treated with Androgen Antagonists co-treated with Acetaminophen] results in decreased expression of IL1RAPL1 mRNA (PMID 25607892)
- Curcumin inhibits the reaction [Acetaminophen results in increased expression of IL6 mRNA] (PMID 33350580)
- Fatty Acids, Omega-3 affects the reaction [Acetaminophen results in increased expression of IL6 protein] (PMID 32909844)
- nobiletin inhibits the reaction [Acetaminophen results in increased expression of IL6 protein] (PMID 31777137)
- Silymarin affects the reaction [Acetaminophen results in increased expression of IL6 protein] (PMID 32909844)
- INCENP mRNA affects the susceptibility to Acetaminophen (PMID 26512990)
- [Plasticizers co-treated with Fungicides, Industrial co-treated with Linuron co-treated with enzacamene co-treated with octylmethoxycinnamate co-treated with Dichlorodiphenyl Dichloroethylene co-treated with butylparaben co-treated with Acetaminophen] results in decreased expression of KISS1 mRNA (PMID 34383603)
- Acetaminophen inhibits the reaction [KNG1 protein affects the localization of PRKCE protein] (PMID 21811393)
- [bisphenol A co-treated with enzacamene co-treated with octylmethoxycinnamate co-treated with butylparaben co-treated with Androgen Antagonists co-treated with Acetaminophen] results in decreased expression of MAGI2 mRNA (PMID 25607892)
- chrysin inhibits the reaction [Acetaminophen results in increased expression of MAP1LC3B protein] (PMID 28682524)
- Acetaminophen results in increased phosphorylation of and results in increased activity of MAP2K4 protein (PMID 11562448)
- MAP2K4 mutant form inhibits the reaction [Acetaminophen results in increased activity of MAPK8 protein] (PMID 11562448)
- MAP2K4 results in increased susceptibility to Acetaminophen (PMID 11562448)
- Acetaminophen results in increased phosphorylation of and results in increased activity of MAPK1 protein (PMID 17088403)
- N-(2-(4-(2-methoxyphenyl)-1-piperazinyl)ethyl)-N-(2-pyridinyl)cyclohexanecarboxamide inhibits the reaction [Acetaminophen results in increased phosphorylation of and results in increased activity of MAPK1 protein] (PMID 17088403)
- U 0126 inhibits the reaction [Acetaminophen results in increased phosphorylation of and results in increased activity of MAPK1 protein] (PMID 17088403)
- Acetaminophen results in increased phosphorylation of and results in increased activity of MAPK3 protein (PMID 17088403)
- N-(2-(4-(2-methoxyphenyl)-1-piperazinyl)ethyl)-N-(2-pyridinyl)cyclohexanecarboxamide inhibits the reaction [Acetaminophen results in increased phosphorylation of and results in increased activity of MAPK3 protein] (PMID 17088403)
- U 0126 inhibits the reaction [Acetaminophen results in increased phosphorylation of and results in increased activity of MAPK3 protein] (PMID 17088403)
- Acetaminophen results in increased phosphorylation of and results in increased activity of MAPK8 protein (PMID 11562448)
- MAPK8 results in increased susceptibility to Acetaminophen (PMID 11562448)
- [bisphenol A co-treated with enzacamene co-treated with octylmethoxycinnamate co-treated with butylparaben co-treated with Androgen Antagonists co-treated with Acetaminophen] results in decreased expression of MDGA2 mRNA (PMID 25607892)
- Acetaminophen promotes the reaction [MDM2 protein binds to TP53 protein] (PMID 16330492)
- AICA ribonucleotide inhibits the reaction [Acetaminophen results in decreased expression of MFN1 protein] (PMID 27792760)
- AICA ribonucleotide inhibits the reaction [Acetaminophen results in decreased expression of MFN2 protein] (PMID 27792760)
- Curcumin inhibits the reaction [Acetaminophen results in increased expression of MIR802 mRNA] (PMID 33350580)
- MMP12 mRNA affects the susceptibility to Acetaminophen (PMID 26512990)
- Acetaminophen promotes the reaction [Carnitine deficiency results in increased activity of MPO protein] (PMID 18597074)
- Acetaminophen inhibits the reaction [Alcohols results in decreased expression of MTNR1A mRNA] (PMID 36572547)
- [bisphenol A co-treated with enzacamene co-treated with octylmethoxycinnamate co-treated with butylparaben co-treated with Androgen Antagonists co-treated with Acetaminophen] results in decreased expression of NF1 mRNA (PMID 25607892)
- Acetaminophen results in decreased expression of and affects the localization of NFE2L2 protein (PMID 26767949)
- Acetaminophen results in increased ubiquitination of and results in decreased expression of NFE2L2 protein (PMID 26767949)
- Curcumin inhibits the reaction [Acetaminophen results in decreased expression of NFE2L2 mRNA] (PMID 33350580)
- Curcumin inhibits the reaction [Acetaminophen results in decreased expression of NFE2L2 protein] (PMID 33350580)
- morin inhibits the reaction [Acetaminophen results in decreased expression of and affects the localization of NFE2L2 protein] (PMID 26767949)
- morin inhibits the reaction [Acetaminophen results in increased ubiquitination of and results in decreased expression of NFE2L2 protein] (PMID 26767949)
- nobiletin inhibits the reaction [Acetaminophen results in decreased expression of NFE2L2 protein] (PMID 31777137)
- Hesperidin inhibits the reaction [Acetaminophen results in increased expression of NFKB1 mRNA] (PMID 22093918)
- Acetaminophen affects the reaction [NGF protein results in increased secretion of Dinoprostone] (PMID 21811393)
- N-(2-(4-(2-methoxyphenyl)-1-piperazinyl)ethyl)-N-(2-pyridinyl)cyclohexanecarboxamide inhibits the reaction [Acetaminophen results in increased expression of NGFR mRNA] (PMID 17088403)
- [bisphenol A co-treated with enzacamene co-treated with octylmethoxycinnamate co-treated with butylparaben co-treated with Androgen Antagonists co-treated with Acetaminophen] results in increased expression of NLGN1 mRNA (PMID 25607892)
- Acetaminophen inhibits the reaction [Arsenic results in decreased expression of NOS2 mRNA] (PMID 22120977)
- arjunolic acid inhibits the reaction [Acetaminophen results in increased expression of NOS2 protein] (PMID 19922764)
- Curcumin inhibits the reaction [Acetaminophen results in increased expression of NOS2 mRNA] (PMID 33350580)
- Hesperidin inhibits the reaction [Acetaminophen results in increased expression of NOS2 mRNA] (PMID 22093918)
- Hesperidin inhibits the reaction [Acetaminophen results in increased expression of NOS2 protein] (PMID 22093918)
- S-methylisothiopseudouronium inhibits the reaction [Acetaminophen results in decreased expression of NOS2] (PMID 22885820)
- S-methylisothiopseudouronium inhibits the reaction [Acetaminophen results in decreased expression of NOS2 mRNA] (PMID 22885820)
- Acetaminophen inhibits the reaction [Arsenic results in decreased expression of NOS3 mRNA] (PMID 22120977)
- [bisphenol A co-treated with enzacamene co-treated with octylmethoxycinnamate co-treated with butylparaben co-treated with Androgen Antagonists co-treated with Acetaminophen] results in increased expression of NOTCH2 mRNA (PMID 25607892)
- [bisphenol A co-treated with enzacamene co-treated with octylmethoxycinnamate co-treated with butylparaben co-treated with Androgen Antagonists co-treated with Acetaminophen] results in increased expression of NOTCH4 mRNA (PMID 25607892)
- Curcumin inhibits the reaction [Acetaminophen results in decreased expression of NQO1 mRNA] (PMID 33350580)
- morin inhibits the reaction [Acetaminophen results in decreased activity of NQO1 protein] (PMID 26767949)
- morin inhibits the reaction [Acetaminophen results in decreased expression of NQO1 protein] (PMID 26767949)
- [Plasticizers co-treated with Fungicides, Industrial co-treated with Linuron co-treated with enzacamene co-treated with octylmethoxycinnamate co-treated with Dichlorodiphenyl Dichloroethylene co-treated with butylparaben co-treated with Acetaminophen] results in decreased expression of NR3C1 mRNA (PMID 34383603)
- [bisphenol A co-treated with enzacamene co-treated with octylmethoxycinnamate co-treated with butylparaben co-treated with Androgen Antagonists co-treated with Acetaminophen] results in increased expression of NR3C2 mRNA (PMID 25607892)
- [bisphenol A co-treated with enzacamene co-treated with octylmethoxycinnamate co-treated with butylparaben co-treated with Androgen Antagonists co-treated with Acetaminophen] results in increased expression of NRCAM mRNA (PMID 25607892)
- [bisphenol A co-treated with enzacamene co-treated with octylmethoxycinnamate co-treated with butylparaben co-treated with Androgen Antagonists co-treated with Acetaminophen] results in decreased expression of NRG1 mRNA (PMID 25607892)
- [bisphenol A co-treated with enzacamene co-treated with octylmethoxycinnamate co-treated with butylparaben co-treated with Androgen Antagonists co-treated with Acetaminophen] results in increased expression of NRXN1 mRNA (PMID 25607892)
- [bisphenol A co-treated with enzacamene co-treated with octylmethoxycinnamate co-treated with butylparaben co-treated with Androgen Antagonists co-treated with Acetaminophen] results in increased expression of NRXN2 mRNA (PMID 25607892)
- [bisphenol A co-treated with enzacamene co-treated with octylmethoxycinnamate co-treated with butylparaben co-treated with Androgen Antagonists co-treated with Acetaminophen] results in increased expression of NTRK1 mRNA (PMID 25607892)
- [bisphenol A co-treated with enzacamene co-treated with octylmethoxycinnamate co-treated with butylparaben co-treated with Androgen Antagonists co-treated with Acetaminophen] results in decreased expression of NTRK2 mRNA (PMID 25607892)
- [bisphenol A co-treated with enzacamene co-treated with octylmethoxycinnamate co-treated with butylparaben co-treated with Androgen Antagonists co-treated with Acetaminophen] results in increased expression of NTRK3 mRNA (PMID 25607892)
- AICA ribonucleotide inhibits the reaction [Acetaminophen results in decreased expression of OPA1 protein] (PMID 27792760)
- [Plasticizers co-treated with Fungicides, Industrial co-treated with Linuron co-treated with enzacamene co-treated with octylmethoxycinnamate co-treated with Dichlorodiphenyl Dichloroethylene co-treated with butylparaben co-treated with Acetaminophen] results in decreased expression of OXT mRNA (PMID 34383603)
- [bisphenol A co-treated with enzacamene co-treated with octylmethoxycinnamate co-treated with butylparaben co-treated with Androgen Antagonists co-treated with Acetaminophen] results in decreased expression of PGR mRNA (PMID 25607892)
- morin inhibits the reaction [Acetaminophen results in increased expression of PHLPP2 protein] (PMID 26767949)
- PKIA affects the susceptibility to Acetaminophen (PMID 24910983)
- [Plasticizers co-treated with Fungicides, Industrial co-treated with Linuron co-treated with enzacamene co-treated with octylmethoxycinnamate co-treated with Dichlorodiphenyl Dichloroethylene co-treated with butylparaben co-treated with Acetaminophen] affects the expression of POMC mRNA (PMID 34383603)
- [Plasticizers co-treated with Fungicides, Industrial co-treated with Linuron co-treated with enzacamene co-treated with octylmethoxycinnamate co-treated with Dichlorodiphenyl Dichloroethylene co-treated with butylparaben co-treated with Acetaminophen] results in decreased expression of PPP1R1B mRNA (PMID 34383603)
- [bisphenol A co-treated with enzacamene co-treated with octylmethoxycinnamate co-treated with butylparaben co-treated with Androgen Antagonists co-treated with Acetaminophen] results in decreased expression of PRKN mRNA (PMID 25607892)
- sodium arsenite inhibits the reaction [Acetaminophen results in decreased activity of PTGS2 protein] (PMID 24448467)
- [bisphenol A co-treated with enzacamene co-treated with octylmethoxycinnamate co-treated with butylparaben co-treated with Androgen Antagonists co-treated with Acetaminophen] results in decreased expression of RELN mRNA (PMID 25607892)
- [bisphenol A co-treated with enzacamene co-treated with octylmethoxycinnamate co-treated with butylparaben co-treated with Androgen Antagonists co-treated with Acetaminophen] results in decreased expression of ROBO1 mRNA (PMID 25607892)
- SBF1 mRNA affects the susceptibility to Acetaminophen (PMID 26512990)
- SELENBP2 protein results in increased susceptibility to Acetaminophen (PMID 15499197)
- [bisphenol A co-treated with enzacamene co-treated with octylmethoxycinnamate co-treated with butylparaben co-treated with Androgen Antagonists co-treated with Acetaminophen] results in increased expression of SHANK1 mRNA (PMID 25607892)
- [bisphenol A co-treated with enzacamene co-treated with octylmethoxycinnamate co-treated with butylparaben co-treated with Androgen Antagonists co-treated with Acetaminophen] results in decreased expression of SHANK2 mRNA (PMID 25607892)
- [bisphenol A co-treated with enzacamene co-treated with octylmethoxycinnamate co-treated with butylparaben co-treated with Androgen Antagonists co-treated with Acetaminophen] results in increased expression of SLC17A7 mRNA (PMID 25607892)
- [bisphenol A co-treated with enzacamene co-treated with octylmethoxycinnamate co-treated with butylparaben co-treated with Androgen Antagonists co-treated with Acetaminophen] results in increased expression of SLC1A1 mRNA (PMID 25607892)
- [bisphenol A co-treated with enzacamene co-treated with octylmethoxycinnamate co-treated with butylparaben co-treated with Androgen Antagonists co-treated with Acetaminophen] results in increased expression of SLC1A3 mRNA (PMID 25607892)
- [bisphenol A co-treated with enzacamene co-treated with octylmethoxycinnamate co-treated with butylparaben co-treated with Androgen Antagonists co-treated with Acetaminophen] results in increased expression of SLC1A6 mRNA (PMID 25607892)
- Acetaminophen results in decreased expression of and results in decreased activity of SOD1 protein (PMID 24910983)
- N-(2-(4-bromocinnamylamino)ethyl)-5-isoquinolinesulfonamide promotes the reaction [Acetaminophen results in decreased expression of and results in decreased activity of SOD1 protein] (PMID 24910983)
- Acetaminophen inhibits the reaction [Vitamin K 3 results in increased activity of SOD2 protein] (PMID 19265712)
- Hemin promotes the reaction [Acetaminophen results in increased expression of SOD2 protein] (PMID 12051994)
- SOD2 protein affects the susceptibility to Acetaminophen (PMID 19647030)
- N-(2-(4-(2-methoxyphenyl)-1-piperazinyl)ethyl)-N-(2-pyridinyl)cyclohexanecarboxamide inhibits the reaction [Acetaminophen results in decreased expression of SSTR3 mRNA] (PMID 17088403)
- U 0126 inhibits the reaction [Acetaminophen results in decreased expression of SSTR3 mRNA] (PMID 17088403)
- [bisphenol A co-treated with enzacamene co-treated with octylmethoxycinnamate co-treated with butylparaben co-treated with Androgen Antagonists co-treated with Acetaminophen] results in decreased expression of STS mRNA (PMID 25607892)
- [bisphenol A co-treated with enzacamene co-treated with octylmethoxycinnamate co-treated with butylparaben co-treated with Androgen Antagonists co-treated with Acetaminophen] results in increased expression of STXBP1 mRNA (PMID 25607892)
- [Acetaminophen co-treated with Uranium analog] results in decreased expression of SULT1B1 mRNA (PMID 17126469)
- [bisphenol A co-treated with enzacamene co-treated with octylmethoxycinnamate co-treated with butylparaben co-treated with Androgen Antagonists co-treated with Acetaminophen] results in decreased expression of SYT6 mRNA (PMID 25607892)
- Amlodipine inhibits the reaction [Acetaminophen results in increased expression of TGFB1 mRNA] (PMID 29441826)
- [bisphenol A co-treated with enzacamene co-treated with octylmethoxycinnamate co-treated with butylparaben co-treated with Androgen Antagonists co-treated with Acetaminophen] results in decreased expression of TGFB1 mRNA (PMID 25607892)
- [Plasticizers co-treated with Fungicides, Industrial co-treated with Linuron co-treated with enzacamene co-treated with octylmethoxycinnamate co-treated with Dichlorodiphenyl Dichloroethylene co-treated with butylparaben co-treated with Acetaminophen] results in decreased expression of TH mRNA (PMID 34383603)
- [Acetaminophen co-treated with Tramadol] inhibits the reaction [Freund's Adjuvant results in increased expression of TNF protein] (PMID 17377112)
- Acetaminophen inhibits the reaction [Vitamin K 3 results in increased expression of TNF mRNA] (PMID 19265712)
- Acetaminophen inhibits the reaction [Vitamin K 3 results in increased secretion of TNF protein] (PMID 19265712)
- Acetaminophen promotes the reaction [Carnitine deficiency results in increased expression of TNF mRNA] (PMID 18597074)
- Amlodipine inhibits the reaction [Acetaminophen results in increased expression of TNF mRNA] (PMID 29441826)
- arjunolic acid inhibits the reaction [Acetaminophen results in increased expression of TNF protein] (PMID 19922764)
- chrysin inhibits the reaction [Acetaminophen results in increased expression of TNF protein] (PMID 28682524, 31625388)
- Curcumin inhibits the reaction [Acetaminophen results in increased expression of TNF mRNA] (PMID 33350580)
- Fatty Acids, Omega-3 inhibits the reaction [Acetaminophen results in increased expression of TNF protein] (PMID 32909844)
- nobiletin inhibits the reaction [Acetaminophen results in increased expression of TNF protein] (PMID 31777137)
- Plant Preparations inhibits the reaction [Acetaminophen results in increased expression of TNF protein] (PMID 16804966)
- pyrazolanthrone inhibits the reaction [Acetaminophen results in increased expression of TNF protein] (PMID 20166895)
- Silymarin affects the reaction [Acetaminophen results in increased expression of TNF protein] (PMID 32909844)
- Silymarin promotes the reaction [chrysin inhibits the reaction [Acetaminophen results in increased expression of TNF protein]] (PMID 31625388)
- sodium arsenite inhibits the reaction [Acetaminophen results in decreased expression of TNF protein] (PMID 24448467)
- Taurine inhibits the reaction [Acetaminophen results in increased expression of TNF protein] (PMID 20166895)
- benzyloxycarbonylleucyl-leucyl-leucine aldehyde inhibits the reaction [Acetaminophen results in increased degradation of TP53 protein] (PMID 16330492)
- Chlormethiazole inhibits the reaction [Acetaminophen results in increased degradation of TP53 protein] (PMID 16330492)
- Etoposide promotes the reaction [Acetaminophen results in increased phosphorylation of TP53 protein] (PMID 16330492)
- Fluorouracil promotes the reaction [Acetaminophen results in increased phosphorylation of TP53 protein] (PMID 16330492)
- lactacystin inhibits the reaction [Acetaminophen results in increased degradation of TP53 protein] (PMID 16330492)
- [bisphenol A co-treated with enzacamene co-treated with octylmethoxycinnamate co-treated with butylparaben co-treated with Androgen Antagonists co-treated with Acetaminophen] results in increased expression of TSC2 mRNA (PMID 25607892)
- [bisphenol A co-treated with enzacamene co-treated with octylmethoxycinnamate co-treated with butylparaben co-treated with Androgen Antagonists co-treated with Acetaminophen] results in decreased expression of TSNAX mRNA (PMID 25607892)
- UGT1A1 gene mutant form results in increased susceptibility to Acetaminophen (PMID 6776978)
- UGT1A7 protein results in increased glucuronidation of Acetaminophen (PMID 15502008)
- UGT1A8 protein results in increased glucuronidation of Acetaminophen (PMID 15502008)
- [Acetaminophen co-treated with Uranium analog] results in decreased expression of UGT2B1 mRNA (PMID 17126469)
- [bisphenol A co-treated with enzacamene co-treated with octylmethoxycinnamate co-treated with butylparaben co-treated with Androgen Antagonists co-treated with Acetaminophen] results in increased expression of UNC5C mRNA (PMID 25607892)
- [bisphenol A co-treated with enzacamene co-treated with octylmethoxycinnamate co-treated with butylparaben co-treated with Androgen Antagonists co-treated with Acetaminophen] results in increased expression of VEGFA mRNA (PMID 25607892)
- [bisphenol A co-treated with enzacamene co-treated with octylmethoxycinnamate co-treated with butylparaben co-treated with Androgen Antagonists co-treated with Acetaminophen] results in decreased expression of VLDLR mRNA (PMID 25607892)

Effects on cell and tissue processes:
- Acetaminophen results in decreased alkaline phosphatase activity, in Liver (PMID 20804811)
- Acetaminophen results in increased alkaline phosphatase activity, in Plasma (PMID 20804811)
- Acetaminophen results in increased alkaline phosphatase activity, in Serum (PMID 28682524, 31625388, 33350580)
- Acetylcysteine inhibits the reaction [Acetaminophen results in decreased alkaline phosphatase activity], in Liver (PMID 20804811)
